Naaa: innate immunity interactions
Curated in InnateDB. Organism: Mus musculus.

- Naaa interacts with Irf8 (physical association; Naaa dna). chromatin immunoprecipitation array, macrophage, ascites, PMID 21731497